Reaction: 2 hydroxy hepta 2 4 diene 1 7 dioic acid = 2 oxo hept 3 ene 1 7 dioic acid
Not balanced or not checked.
Compounds:
- 2 hydroxy hepta 2 4 diene 1 7 dioic acid (MNXM1093167; biggM:hhdd)
- 2 oxo hept 3 ene 1 7 dioic acid (MNXM1093492; biggM:ohed)

The same reaction in each source database:
- BiGG: 2 oxo hept 3 ene 1 7 dioic acid C7H8O5 = 2 hydroxy hepta 2 4 diene 1 7 dioic acid C7H8O5

Names: OPET isomerase

Source identifiers: BiGG OPETI
MetaNetX MNXR160187
